nefazodone
Rattus norvegicus, Comparative Toxicogenomics Database, MeSH C051752

Nefazodone results in increased expression of mRNA:
- A1cf, Aamp, Aasdhppt, Abcb4, Abcb6, Abcc3, Abce1, Abcf3, Abcg5, Abcg8, Abhd4, Ablim3, Abtb1, Acaa1a, Acaa2, Acad11, Aco1, Aco2, Acot12, Acot2, Acot7, Acot8, Acox1, Acp1, Acsl4, Acsm2, Actr3, Adck5, Add1, Adh4, Adprm, Adprs, Adrm1, Adsl, Afg3l2, Ahcyl1, Ahsa1, Aig1, Aimp1, Aimp2, Aip, Ak3, Akr1a1, Akr1c14, Akr1d1, Akr7a2, Akr7a3, Akt1s1, Alas1, Aldh1a1, Aldh1a7, Aldh1l1, Aldh3a2, Aldoa, Alg12, Alg3, Alkbh7, Amd1, Amt, Ano10, Anp32b, Anp32e, Anxa7, Aox1, Ap1m1, Ap2m1, Apex1, Api5, Aqp8, Arcn1, Arf1, Arf6, Arg1, Arl4a, Arl5a, Arl6ip4, Arpc5l, Arpin, Arpp19, Asf1a, Asns, Asnsd1, Atf1, Atf5, Atic, Atl2, Atl3, Atp5f1d, Atp5if1, Atp5mc1, Atp5pd, Atp6ap2, Atp6v0b, Atp6v0e1, Atp6v1a, Atp6v1b2, Atp6v1c1, Atp6v1d, Atp6v1e1, Atp6v1f, Atp6v1g1, Atp6v1h, Atpsckmt, Auh, Aup1, Azi2, Azin1, Bag3, Baiap2l1, Banf1, Bcap29, Bcl6, Bcs1l, Bet1, Bltp3b, Blvrb, Bnip3, Bnip3l, Bola3, Bop1, Bpnt1, Bpnt2, Brix1, Brk1, Btf3, Bub3, Bysl, Bzw1, C10h17orf58, C10h5orf15, C18h18orf32, C1galt1c1, C1qbp, C20h6orf89, C8h11orf65, C9h2orf69, Cab39, Cacul1, Cacybp, Caprin1, Casp3, Cavin3, Cbr1, Cbr4, Cbx3, Ccdc47, Ccdc6, Ccs, Cct2, Cct3 (PMID 24136188)
- Cct4, Cct5, Cct6a, Cct7, Cct8, Cd14, Cdc40, Cdc73, Cdk4, Cdk7, Cenpv, Ces1e, Ces2, Cfap20, Cfap298, Cgrrf1, Chchd10, Chchd2, Chchd5, Chchd6, Chmp4c, Chordc1, Chpf2, Chpt1, Chrac1, Chuk, Churc1, Ciao2a, Ciapin1, Cidea, Cks1b, Clcn3, Cldnd1, Clip1, Clpp, Cltb, Cltc, Cmas, Cmbl, Cmtm8, Cnot11, Coa3, Coa5, Coasy, Cog6, Commd5, Comtd1, Cope, Cops4, Cops5, Cops7a, Coq6, Cox14, Cox19, Cpox, Cpsf3, Cpt1a, Cpt2, Crat, Creb3, Creb3l3, Creg1, Creld1, Cryl1, Cse1l, Ctsd, Ctsl, Cyb5a, Cyp1a1, Cyp1a2, Cyp20a1, Cyp2b12, Cyp2e1, Cyp3a18, Cyp3a9, Cyp4a1, Cyp4a3, Cyp8b1, Dao, Dars1, Dcaf11, Dcaf13, Ddx21, Ddx39a, Ddx56, Decr1, Decr2, Degs1, Dennd4c, Desi1, Desi2, Dgat1, Dhdds, Dhrs4, Dhx15, Diablo, Dnaja1, Dnaja2, Dnaja3, Dnajb1, Dnajb12, Dnajb9, Dnajc12, Dnajc15, Dnlz, Dnph1, Dnttip1, Dock9, Dohh, Dph3, Dpm1, Dpy30, Dr1, Dsc2, Dstn, Dtd1, Dut, Dync1h1, Dynll2, Ebna1bp2, Ebpl, Ech1, Eci1, Ecpas, Ecsit, Eef1b2, Eef1d, Eef1e1, Eif1a, Eif1ad, Eif2b5, Eif2s1, Eif2s2, Eif2s3, Eif3b, Eif3c, Eif3e, Eif3g, Eif3i, Eif3l, Eif3m, Eif4a1, Eif4e, Eif4ebp1, Eif4ebp2, Eif4g1, Eif5, Eif5a, Eif6, Elac2 (PMID 24136188)
- Elavl1, Eloc, Elovl2, Elp2, Emc1, Emc10, Emc6, Emc7, Emc8, Entpd4, Entpd5, Entr1, Epb41, Ephx1, Eprs1, Eri3, Erlin1, Ermp1, Esd, Etf1, Etnk1, Exosc4, Exosc5, Exosc7, Faf1, Timcc, Fam3a, Fam91a1, Farsb, Fbl, Fbxo21, Fbxo31, Fbxo4, Fbxo7, Fdx1, Fech, Fgf21, Fkbp11, Fkbp1a, Fkbp3, Flcn, Flywch1, Fndc3b, Ftcd, Ftl1, Fxr1, Gaa, Gadd45a, Galk1, Gars1, Gas5, Gch1, Gclc, Gclm, Gda, Gde1, Gemin6, Get4, Ggh, Ghitm, Gjb2, Glrx, Glrx2, Glrx3, Glrx5, Glyatl2, Gmps, Gnai3, Gnl3, Gnl3l, Golph3, Golt1a, Gopc, Gpat4, Gpd1, Gpi, Gpx4, Gramd2b, Grina, Grwd1, Gsr, Gss, Gsta2, Gsta3, Gstm1, Gsta4, Gstm2, Gstm4, Gstp1, Gstt3, Gtf2b, Gtf2h1, Gtf3a, H3f3b, Hacd3, Hadha, Hadhb, Hars1, Hdac6, Hdgf, Herpud1, Hfe, Hgs, Hibch, Higd1a, Hikeshi, Hint2, Hlcs, Hmbs, Hmgcr, Hmgn1, Hmox1, Hnrnpab, Hnrnpf, Homer1, Hprt1, Hsd17b4, Hsdl2, Hsf2, Hsp90aa1, Hsp90ab1, Hspa8, Hspa9, Hspb1, Hspb8, Hspbp1, Hspd1, Hspe1, Hsph1, Htatip2, Hycc2, Iars1, Iars2, Iba57, Ide, Idh1, Ier3, Ifi35, Ifrd1, Ifrd2, Igsf11, Il13ra1, Imp3, Imp4, Impdh2, Inmt, Insig2, Ipo4, Ipo5, Ipo7, Irak1, Ireb2 (PMID 24136188)
- Isoc1, Jade1, Jagn1, Josd1, Josd2, Kansl2, Kcmf1, Kctd5, Kctd9, Keap1, Klf15, Klhdc2, Kpna1, Krt18, Krt8, Kxd1, Kyat1, L3mbtl2, Lactb2, Lama3, Lamtor3, Lamtor4, Lancl1, Laptm4a, Leprotl1, Lgals8, Lin37, Lipa, Lmbrd1, Lmna, Lrrc59, Lsm10, Ltbr, Lyplal1, Maco1, Magmas-ps1, Magoh, Mal2, Malsu1, Maoa, Map1lc3b, Map2k1, Map2k2, Map2k3, Mapk1, Marchf5, Marchf6, Mcoln1, Mdm2, Me1, Mecr, Med31, Metap2, Mettl5, Mfsd1, MFSD4B1, Mgll, Mgst2, Mif, Miox, Mix23, Mlec, Mlx, Mlycd, Mmadhc, Mmgt1, Mocs2, Morf4l2, Mpc2, Mri1, Mrpl14, Mrpl17, Mrpl18, Mrpl19, Mrpl20, Mrpl22, Mrpl23, Mrpl24, Mrpl34, Mrpl36, Mrpl49, Mrpl50, Mrpl52, Mrpl55, Mrps18b, Mrps18c, Mrps30, Mrps33, Mrps34, Mrps9, Mrto4, Msrb2, Mt1a, Mterf3, Mthfs, Mtmr4, Mtpn, Mtss1, Mybbp1a, Myo1g, Naa15, Naa20, Naa50, Nab1, Nae1, Nampt, Nap1l1, Napg, Nars1, Nat8, Ncbp1, Nckap1, Ndfip2, Ndufa5, Ndufab1, Ndufaf3, Ndufaf4, Ndufc2, Nfkbib, Nfu1, Nfx1, Nhp2, Nifk, Nit1, Nmt1, Nomo1, Nono, Nop16, Nop56, Npepl1, Nphp1, Nploc4, Npm1, Nqo1, Nr1d2, Nr1h2, Nr1i3, Nr2c2ap, Nsfl1c, Nsmce1, Nsun2, Nubp2, Nucks1, Nudc, Nudt4, Nudt7, Nup153, Nupr1, Nus1, Nutf2 (PMID 24136188)
- Odc1, Osbp, Osbpl11, Otub1, Ovca2, Oxnad1, Pa2g4, Pacsin2, Pafah1b1, Paics, Pald1, Paox, Pbld1, Pcbp1, Pcgf6, Pcmt1, Pcsk6, Pdap1, Pdcd11, Pdcl3, Pdha1, Pdhx, Pdzk1, Pebp1, Pecr, Pef1, Pelo, Pex11a, Pex16, Pex2, Pex7, Pfdn6, Pfn1, Pgam1, Pgrmc1, Phb1, Phf5a, Phgdh, Pi4k2b, Pi4ka, Pigc, Pigk, Pigx, Pim3, Pink1, Pir, Pithd1, Pla2g12a, Plaa, Plod1, Plpbp, Plpp2, Pls3, Pmpca, Pno1, Pnpla2, Pnpla7, Pnpla8, Pold4, Poldip2, Pole4, Polg2, Polr1f, Polr3d, Pomp, Pop5, Por, Ppa1, Ppan, Ppat, Ppcs, Ppie, Ppm1k, Ppp1cb, Ppp1r14b, Ppp2cb, Ppp2r1a, Ppp2r2d, Ppp3cb, Ppp3r1, Ppp6c, Prdx1, Prdx3, Prdx5, Prdx6, Preb, Prelid3b, Prkar1a, Prkci, Prmt1, Prpf19, Prps1, Psat1, Psma1, Psma2, Psma3, Psma4, Psma5, Psma6, Psma7, Psmb1, Psmb2, Psmb3, Psmb4, Psmb5, Psmb6, Psmb7, Psmc1, Psmc2, Psmc3, Psmc4, Psmc5, Psmc6, Psmd1, Psmd11, Psmd12, Psmd13, Psmd14, Psmd2, Psmd3, Psmd4, Psmd5, Psmd6, Psmd7, Psmd8, Psmd9, Psme3, Psme4, Psmg2, Psmg3, Pten, Ptges3l1, Ptgr3, Ptpmt1, Ptpn11, Ptpn21, Pum3, Pum3l1, Pus1, Rab21, Rab28, Rab2a, Rab30, Rab34, Rab5a, Rab5if, Rab6a, Rack1, Rad23b, Ramac (PMID 24136188)
- Ran, Ranbp2, Rangap1, Rars1, Rbbp7, Rbis, Rbm3, Rbpms, Rbx1, Rcan2, Rcc2, Rchy1, Reep5, Reep6, Retreg1, Rex1bd, Rexo2, Rfk, Rfk-ps3, Rhbdd2, Rheb, Riok3, Rnf10, Rnf113a2, Rnf114, Rnf115, Rnf139, Rnf14, Rnf149, Rnf187, Rnf4, Rnf7, Rnh1, Rnps1, Rogdi, Rpl10a, Rpl12a-ps1, Rpl15, Rpl17, Rpl18, Rpl18a, Rpl22l1, Rpl23, Rpl3, Rpl36a, Rpl7l1, Rpl8, Rpl9, Rplp2, Rps12, Rps14, Rps15, Rps16, Rps17, Rps2, Rps20, Rps21, Rps27a, Rps2-ps38, Rps3, Rps5, Rps6, Rps9, Rpsa, Rragc, Rrn3, Rtcb, Ruvbl2, Rwdd4, Sall1, Samm50, Sap18, Sap30l, Sar1b, Sars1, Scamp1, Scamp4, Scarb2, Sccpdh, Sdhc, Sdr42e1, Sec23a, Sec23b, Sec24d, Selenbp1, Serp1, Set, Setd4, Setd6, Sf3b4, Sf3b5, Sfpq, Sfxn1, Sgf29, Sgpp1, Shc1, Shmt1, Sin3b, Skic8, Skp1, Slc12a2, Slc16a7, Slc17a1, Slc17a3, Slc18b1, Slc20a1, Slc22a1, Slc22a18, Slc22a5, Slc25a17, Slc25a20, Slc25a3, Slc25a39, Slc26a8, Slc30a1, Slc30a5, Slc33a1, Slc34a1, Slc35e3, Slc3a2, Slc40a1, Slc48a1, Slc4a2, Slc6a9, SLCO1A2, Sltm, Smarcb1, Smim26, Snap29, Snrnp25, Snrpb, Snrpc, Snrpd3, Snrpg, Snu13, Snx2, Sod2, Sord, Spg21, Sphk2, Spryd4, Spryd7, Sptan1, Sqstm1, Srm, Srrt, Srsf4, Srxn1, Ssbp1, St13 (PMID 24136188)
- Stard3nl, Stbd1, Stip1, Stk24, Stoml2, Strap, Stx12, Sult1b1, Sult2a6, Sumf2, Sun2, Swi5, Syncrip, Syngr2, Taf9, Tardbp, Tatdn2, Tbc1d15, Tbc1d17, Tbcb, Tbce, Tbk1, Tcea1, Tcp1, Tdg, Tef, Tefm, Tent4b, Tex261, Tex264, Tfam, Tfb2m, Tfe3, Tfrc, Thumpd3, Timm10, Timm10b, Timm13, Timm17a, Timm29, Timm8a1, Timm8b, Timm9, Tkt, Tm2d1, Tm2d3, Tm9sf3, Tmco1, Tmed2, Tmed9, Tmem106b, Tmem11, Tmem126a, Tmem134, Tmem147, Tmem14c, Tmem205, Tmem208, Tmem259, Tmem33, Tmem38b, Tmem41a, Tmem60, Tmem62, Tmem69, Tmem9b, Tmx1, Tmx2, Tnfrsf1a, Tomm20, Tomm5, Tomm70, Tor1a, Tpm1, Tpm3, Tprg1l, Trabd, Trappc13, Trib3, Trmt1, Tsfm, Tsku, Tsnax, Ttc1, Tuba1c, Txn1, Txnl1, Txnrd1, Tysnd1, U2af1, Uba3, Ube2d3, Ube2f, Ube2k, Ube2l3, Ube2m, Ube2n, Ube2q2, Ube2v2, Ube2z, Ube3a, Ube3c, Ube4a, Ube4b, Ubfd1, Ubl3, Ubqln1, Ubqln2, Ubr4, Ubxn1, Ubxn4, Uchl3-ps1, Uchl5, Ufd1, Ufl1, Ugdh, Uggt1, UGT1A6, UGT2B17, Umps, Ung, Unkl, Uqcrc1, Uqcrc2, Uri1, Use1, Usp10, Usp14, Usp3, Usp39, Usp47, Usp5, Usp7, Slc22a28, Vat1, Vcp, Vdac1, Vdac3, Vkorc1l1, Vnn1, Vps26a, Vps29, Vps35, Vwa8, Wapl, Wasl, Wdr36, Wdr45, Wdr77, Wwc3 (PMID 24136188)
- Xpo1, Xpot, Yars1, Yif1a, Yipf4, Ypel5, Ywhab, Ywhag, Ywhaq, Ywhaz, Zdhhc7, Zfand2a, Zfp598, Zfp706, Zpr1, Zwint (PMID 24136188)

Nefazodone results in decreased expression of mRNA:
- Aadac, Aadat, Abat, Abca3, Abca8a, Abcb11, Abcc6, Abcg3l2, Abhd1, Abhd2, Acaca, Acly, Acot13, Acox3, Acp2, Acsf2, Acsl1, Acsl5, Acss2, Adamts7, Adap2, Adgrl2, Adhfe1, Adra1b, Afm, Agxt2, Ak4, Akap8l, Akr1c1, Aldh1b1, Ammecr1l, Amy1, Ang, Angptl3, Angptl4, Ankh, Ankrd13c, Anks4b, Anp32a, Anpep, Antxr2, Anxa3, Anxa5, Aplp2, Apmap, Apoa4, Apoa5, Apol3l1, Apol7bl1, Apom, Arfip2, Arhgef19, Arid1a, Arl6ip1, Arsa, Asap2, Ash1l, Aspg, Atg9a, Atoh8, Atosa, Atp11a, Atrn, Avpr1a, B2m, Bbox1, Bckdk, Bgn, Bhmt, Bmp1, Brd10, Brd3, Btbd1, Btg1, C13h1orf115, C1r, C1s, C2, C4b, C5, C5h1orf210, C6, C8a, C8b, C9, Cald1, Calm2, Ca3, Ca8, Carhsp1, Ccdc107, Ccdc80, Ccl6, Ccl9, Ccnl1, Ccnl2, Cd164, Cd302, Cd5l, Cd74, Cd81, Cd82, Cdh2, Cdo1, Ceacam1, Cela1, Cep170, Cfb, Cfh, Cfhr1, Cgn, Cgnl1, Chac2, Chka, Cidec, Cited2, Cks2, Clcn4, Clec4f, Cmtm6, Col14a1, Col18a1, Col1a2, Col3a1, Col6a1, Coq10a, Coq8a, Coro1c, Cp, Cpb2, Cps1, Crem, Crip2, Crot, Cry1, Crybg2, Csf1, Csf1r, Csrp1, Cth, Ctsc, Ctsh, Cxcl12, Cxxc5, Cybb, Cyp2b3, Cyp2c13, Cyp2c22, Cyp2j3, Cyp2t1 (PMID 24136188)
- Cyp4f1, Cyp4f6, Daam1, Dag1, Ddc, Ddhd1, Ddx17, Dexi, Dgka, Dgkz, Dhtkd1, Dlc1, Dmgdh, Dnaaf9, Dpy19l1, Dpys, Dynlt3, Ebp, Echdc1, Ecm1, Efna1, Egf, Egfr, Ehbp1, Eif2ak1, Elovl5, Emilin1, Eml4, Enpp1, Epb41l4b, Errfi1, Ethe1, F10, Faah, Fabp5, Fabp7, Fads1, Fads2, Fam117b, Fam193b, Fam89a, Fasn, Fcgr2a, Fcna, Fga, Fgb, Fgfr2, Fgg, Fggy, Fgl1, Flot1, Fn1, Foxa2, Foxn3, Fstl1, Fus, Fzd1, Fzd8, G6pc1, Galm, Gas6, Gc, Gcat, Gck, Gckr, Ghr, Gldc, Gls2, Glud1, Glul, Gm2a, Gnai2, Gnas, Gne, Gnmt, Gns, Got1, Gpld1, Gpx1, Gstp3, Gucy1b2, Gulo, Gusb, H1f0, H2az2, H4c8, Hagh, Hal, Hamp, Hao1, Hao2, HBA1, Hba-a1, Hdac2, Helz2, Hes6, Hexa, Hexim1, Hgd, Hhex, Hmgcs1, Hnrnpa2b1, Hoga1, Hsd17b6, Hsd3b5, Htra1, Hyal3, Icam1, Id4, Ifitm1, Igf1, Igfals, Igfbp3, Igfbp4, Igfbp7, Igsf5, Igtp, Il17ra, Il33, Inhba, Inhbc, Insig1, Ipmk, Irf6, Irgm, Itih1, Itih2, Ivd, Iyd, Jmjd1c, Jun, Jund, Jup, Kansl1, Kdm5b, Kmt2e, Kng1, Kng2, Kynu, Lap3, Lcmt1, Lect2, Lgals5, Lgals9, Lgalsl, Lims2, Lipc, Lox, Lpin1, Lrat (PMID 24136188)
- Lrp1, Lrp3, Lrp5, Lrp6, Lrrc8b, Lta4h, Luc7l2, Lypla1, Lyve1, Macrod1, Mafb, Mapkapk2, Marcksl1, Masp1, Mbl1, Mbl2, Mbtd1, Mcee, Mgat4b, Mgst3, Mid1ip1, Mindy3, Mknk2, Mlxipl, Mospd3, Mpc1, Mpp1, Mpst, Mro, Mtarc1, Mug1, Mvk, Myh9, Myo1d, Myorg, Naga, Ncor1, Ndrg2, Ndufv3, Nectin3, Net1, Nfe2l2, Nfia, Nfib, Nfil3, Nipsnap3a, Nnmt, Notch2, Nqo2, Nr1h4, Nr3c1, Nrbp2, Nrep, Nsdhl, Nt5e, Nucb2, Nxpe4, Oaf, Oat, Ogt, Olr59, Onecut1, Onecut2, Otc, Pabpn1, Palmd, Paqr9, Parp14, Parp9, Pbxip1, Pc, Pcdh1, Pcdhgc3, Pck1, Pcmtd1, Pcnx1, Pctp, Pdcd4, Pde2a, Pdia5, Pdk2, Pdk4, Pdlim1, Cpq, Pgpep1, Pgrmc2, Phldb2, Phtf1, Pigp, Pkdcc, Pklr, Plaat3, Plbd1, Plekhb1, Plg, Plpp3, Plxna2, Plxnb2, Pmvk, Pnisr, Pnn, Pnrc1, Pon3, Ppa2, Ppdpf, Ppfibp2, Ppp1r21, Ppp1r3b, Ppp2r5a, Ppp2r5e, Prkab1, Prkaca, Prodh1, Prss23, Prxl2b, Psmb8, Psmb9, Ptms, Ptprb, Ptprd, Ptprf, Pygl, Pzp2, R3hdm2, Rab11b, Rab38, Rab7a, Rarb, Rarres1, Rarres2, Rb1, Rbfa, Rbm26, Rbm39, Rcan1, Rdh11, Reln, Rgn, Rhob, Rida, Rig1, Rmdn2, Rmi1, Rnase4, Rnf125, Rnf39, Rora, Rorc, Rpa1, Rpp21 (PMID 24136188)
- Rrm2, Rsrc2, Rsrp1, RT1-S3, RTL8B, Rup2, S1pr1, Saa4, Sardh, Sat1, Scd, Scp2, Sdc2, Sds, Sec62, Sec63, Sectm1b, Serf2, Serpina11, Serpina3c, Serpina3n, Serpina4, Serpina6, Serpinb9, Serpind1, Serpinf2, Serping1, Sesn2, Sez6, Sgk1, Sh2d4a, Sh3bgrl, Slc10a1, Slc17a2, Slc19a2, Slc22a7, Slc22a8, Slc25a1, Slc25a23, Slc25a25, Slc25a30, Slc28a2, Slc29a1, Slc2a2, Slc34a2, Slc39a8, Slc43a1, Slc46a1, Slc66a2, Slc6a12, Slc6a6, Slco2a1, Slfn3, Smagp, Smc6, Smoc1, Snrnp70, Snx24, Socs2, Sparc, Spink1, Sptssa, Srd5a1, Srebf1, Srgn, Srr, Srsf11, Ssx2ip, St6gal1, Stac3, Stag1, Stat2, Steap3, Steap4, Stx7, Sulf2, Sult1c2a, Sult1c3, Suox, Svil, Syne2, Synj2bp, Synrg, Tbc1d8, Tent2, Tent5a, Tf, Tgfbi, Tgm2, Thnsl2, Thrsp, Tle5, Tmcc2, Tmem140, Tmem176a, Tmsb4x, Tp53i3, Tp53inp2, Tpcn1, Tpm4, Tpst1, Trak1, Trim26, Trim5, Ttc13, Ttc3, Ttyh2, Ttyh3, Tubb2a, Tut7, Ulk2, Slc22a30, Vim, Vkorc1, Wsb1, Xdh, Xpc, Xpnpep2, Yipf1, Ypel3, Zbtb20, Zfp110, Zfp260, Zfp36l1, Zfp386, Zfyve21, Zkscan3, Zmiz2 (PMID 24136188)

Interactions in context:
- [IFNG protein co-treated with IL1A protein co-treated with TNF protein co-treated with lipopolysaccharide, Escherichia coli O111 B4] results in increased susceptibility to nefazodone (PMID 19362101)

Effects on cell and tissue processes:
- nefazodone results in increased reactive oxygen species biosynthetic process, in Liver (PMID 24136188)
